Type: small molecule
Organism: Homo sapiens

Targets:
[this small molecule] up-regulates the quantity of (6S)-5,6,7,8-tetrahydrofolate(2-) (small molecule) as its precursor. PMID 33179964
[this small molecule] up-regulates the quantity of N(2)-formyl-N(1)-(5-phospho-beta-D-ribosyl)glycinamide(2-) (small molecule) as its precursor. PMID 33179964

Regulator: N(1)-(5-phospho-beta-D-ribosyl)glycinamide(1-)
Identifier: CHEBI:143788